Reaction: hydrogencarbonate [side 1] + pravastatin sodium [side 2] = hydrogencarbonate [side 2] + pravastatin sodium [side 1]
Mass and charge balanced. Transport between compartments.

The same reaction in each source database:
- BiGG: Bicarbonate [extracellular] + Pravastatin [cytosol] = Bicarbonate [cytosol] + Pravastatin [extracellular]

Names: Uptake of pravastatin by enterocytes

Source identifiers: BiGG PVSOATPtu
MetaNetX MNXR162423
